MNXR130781: beta-lactamase

Reaction: cefpodoxime (MNXM45999) + H2O (WATER) = Substituted beta-amino acid (MNXM740674)
Not balanced or not checked.
Compounds:
- cefpodoxime (MNXM45999; chebi:3504), C15H17N5O6S2, charge 0, SMILES COCC1=C(C(=O)O)N2C(=O)[C@@H](NC(=O)/C(=N\OC)C3=CSC(N)=N3)[C@H]2SC1
- H2O (WATER; mnx:WATER), H2O, charge 0, SMILES [H]O[H]
- Substituted beta-amino acid (MNXM740674; sabiorkM:6865)
EC numbers: 3.5.2.6 (beta-lactamase)

The same reaction in each source database:
- SABIO-RK 11770: H2O + Cefpodoxime = Substituted beta-amino acid
